Text mining of the figure suggests these Homo sapiens genes: APC, CGAS, COIL

Caption: The cGAS-STING pathway regulates each step of the cancer-immunity cycle. Combination therapy of STING agonists can target different steps of the cancer-immunity cycle and contribute to solving immunotherapy challenges in the corresponding immune types of tumors. APC, antigen-presenting cell; PD-L1, programmed death-ligand 1; DDR, DNA damage response; VEGF, vascular endothelial growth factor; IDO, indoleamine 2,3-dioxygenase; ICIs, immune checkpoint inhibitors; CAR-T cell, chimeric antigen receptor-T cell. By Figdraw.
Paper: Cancer immunotherapy strategies that target the cGAS-STING pathway. Zhuoying Tian, et al. Front Immunol. 2022;13:996663. PMC9639746, F1
Pathway figure: Cancer immunotherapy strategies that target the cGAS-STING pathway
